EC 3.4.22.B1: vignain (BRENDA)

Protein:
- Vigna mungo, Glycine max, Phaseolus vulgaris, Nicotiana tabacum, Medicago truncatula, Ricinus communis [Okamoto 1995, Mitsuhashi 1989, Okamoto 2001, Zakharov 2004, Beyene 2006, Sheokand 2005, Greenwood 2005]
- CYSEP (O65039); Ricinus communis [Than 2004]
- P12412; Vigna mungo [Boeckmann 2003, Akasofu H.; Yamauchi D.; Mitsuhashi W.; Minamikawa T. 1989, Akasofu H.; Yamauchi D.; Minamikawa T. 1990]

Natural substrates and products:
- the enzyme acts to degrade the seed storage protein in protein storage vacuoles; Vigna mungo [Mitsuhashi 1989]

Substrates and products:
- neutral amino acid residues with large aliphatic and non-polar or aromatic side-chains at the P2 position are good substrates; Ricinus communis [Than 2004]
- Abz-(Xaa)n-Tyr(NO2)-Asp-OH + H2O -> ?; Ricinus communis [Than 2004]
- azocasein + H2O -> ?; Vigna mungo, Nicotiana tabacum [Boeckmann 2003, Beyene 2006]
- beta-casein + H2O -> ?; Ricinus communis [Than 2004]
- beta-conglycinin + H2O -> ? (extensive hydrolysis); Glycine max [Zakharov 2004]
- Boc-Asn 4-nitrophenyl ester + H2O -> Boc-Asn + 4-nitrophenol; Vigna mungo [Boeckmann 2003]
- Bz-Asn-p-nitroanilide + H2O -> p-nitroaniline + Bz-Asn; Phaseolus vulgaris, Glycine max [Zakharov 2004]
- Bz-Phe-Val-Arg-p-nitroanilide + H2O -> p-nitroaniline + Bz-Phe-Val-Arg; Phaseolus vulgaris, Glycine max [Zakharov 2004]
- CBZ-Phe-Arg-7-amido-4-methylcoumarin + H2O -> ?; Ricinus communis [Than 2004]
- phaseolin + H2O -> ? (Cleavage of the phaseolin subunits into roughly half-sized fragments at the onset of proteolysis, only 8-10% decrease of protein); Phaseolus vulgaris [Zakharov 2004]
- Z-Phe-Arg-7-amido-4-methylcoumarin + H2O -> ?; Nicotiana tabacum [Beyene 2006]

Activators (+):
- mannitol; Medicago truncatula [Sheokand 2005]
- NaCl; Medicago truncatula [Sheokand 2005]

Inhibitors (-):
- not inhibited by EDTA; Nicotiana tabacum [Beyene 2006]
- BBTI; Nicotiana tabacum [Beyene 2006]
- E64; Nicotiana tabacum, Ricinus communis [Beyene 2006, Than 2004]
- H-D-Val-Leu-Lys-chloromethylketone; Ricinus communis [Than 2004]
- pepstatin A; Nicotiana tabacum [Beyene 2006]
- PMSF; Nicotiana tabacum [Beyene 2006]

Localisation:
- in ricinosomes, deriving from the endoplasmic reticulum, both pro CysEp and mature CysEp are present in protein extracts of the nucellar tissues during seed development; Ricinus communis [Greenwood 2005]
- the enzyme is synthesized on membrane-bound ribosomes as an inactive 45000 Da precursor; Vigna mungo [Mitsuhashi 1989]
- vacuolar bodies of nodules, protein storage vacuoles of seeds; Medicago truncatula [Sheokand 2005]
- cytoplasm (upon collapse of the nucellar cells, the content of the ricinosomes is released into the cytoplasm); Ricinus communis [Greenwood 2005]
- cytoplasmic vesicle (nodules); Medicago truncatula [Sheokand 2005]
- vacuole; Vigna mungo [Okamoto 2001]

Source tissue:
- cotyledon; Vigna mungo [Akasofu H.; Yamauchi D.; Mitsuhashi W.; Minamikawa T. 1989, Okamoto 1995]
- cotyledon (of germinated seed); Vigna mungo [Mitsuhashi 1989]
- endosperm; Ricinus communis [Greenwood 2005]
- endosperm (ricinosomes); Ricinus communis [Than 2004]
- leaf; Vigna mungo [Akasofu H.; Yamauchi D.; Minamikawa T. 1990]
- leaf (cotyledonary and senescent leaves); Medicago truncatula [Sheokand 2005]
- leaf (senescent leaves (NtCP1, which has a high similarity with other senescence-associated cysteine proteinases) and mature leaves (NtCP2, which has a high similarity to KDEL-tailed cysteine proteinase)); Nicotiana tabacum [Beyene 2006]
- root nodule (especially in the nitrogen fixing region); Medicago truncatula [Sheokand 2005]
- seed; Vigna mungo, Phaseolus vulgaris, Glycine max, Ricinus communis, Medicago truncatula [Okamoto 2001, Zakharov 2004, Than 2004, Sheokand 2005]
- seed (present in the seed coat during the final stages of sclerification but absent from the caruncle); Ricinus communis [Greenwood 2005]
- seedling; Vigna mungo [Mitsuhashi 1989]

Post-translational modification:
- proteolytic modification (the N-terminal post-translational processing of SH-EP is mediated by at least two processing enzymes, designated VmPE-1 and VmPE-2); Vigna mungo [Okamoto 1995]
- proteolytic modification (the enzyme has a C-terminal propeptide of 1000 Da that contains an endoplasmic reticulum retention signal, KDEL. The KDEL-tail functions to store SH-EP as a transient zymogen in the lumen of the ER, and the C-terminal propeptide is thought to be removed within the ER or immediately after exit from the ER); Vigna mungo [Okamoto 2001]
- proteolytic modification (the enzyme is synthesized on membrane-bound ribosomes as an inactive 45000 Da precursor, which is cotranslationally processed to a 43000 Da intermediate through cleavage of the signal sequence. The 43000 Da intermediate of SH-EP is further processed to the 33000 Da mature enzyme via 39000 Da and 36000 Da intermediates); Vigna mungo [Mitsuhashi 1989]

Variants:
- transgenic lines R108-1; Medicago truncatula [Sheokand 2005]

Molecular weight:
- 24930 Da (LC-MS experiments, purified enzyme including the inhibitor H-D-Val-Leu-Lys-chloromethylketone); Ricinus communis [Than 2004]
- 33000 Da; Vigna mungo [Mitsuhashi 1989]

Storage:
- 20°C, pH 7.5, 2 hours; Ricinus communis [Than 2004]

Crystal structure:
- at 2.0 A resolution and refined to a R-factor of 18.1%, vapor difussion method; Ricinus communis [Than 2004]

Cloning:
- expression in Escherichia coli; Medicago truncatula [Sheokand 2005]

Purification:
- anion exchange chromatography, ultrafiltration; Phaseolus vulgaris, Glycine max [Zakharov 2004]
- to homogeneity, gel filtration; Ricinus communis [Than 2004]

Application:
- a role of Cyp15a cysteine protease in germination and stress adaption and also in nodule organogenesis and function; Medicago truncatula [Sheokand 2005]

Names used:
- CP1; Nicotiana tabacum [Beyene 2006]
- CP2; Nicotiana tabacum [Beyene 2006]
- CPPh1; Phaseolus vulgaris, Glycine max [Zakharov 2004]
- Cyp15a; Medicago truncatula [Sheokand 2005]
- CysEp; Ricinus communis [Than 2004, Greenwood 2005]
- cysteine endopeptidase; Ricinus communis [Than 2004]
- cysteine protease; Phaseolus vulgaris, Glycine max, Medicago truncatula [Zakharov 2004, Sheokand 2005]
- cysteine proteinase; Nicotiana tabacum [Beyene 2006]

References:
[Boeckmann 2003] Boeckmann, B.; Bairoch, A.; Apweiler, R.; Blatter, M.C.; Estreicher, A.; Gasteiger, E.; Martin M.J.; Michoud, K.; O'Donovan, C.; Phan, I.; Pilbout, S.; Schneider, M. The SWISS-PROT protein knowledgebase and its supplement TrEMBL (2003), Nucleic Acids Res., 31, 365-370.
[Akasofu H.; Yamauchi D.; Mitsuhashi W.; Minamikawa T. 1989] Akasofu H.; Yamauchi D.; Mitsuhashi W.; Minamikawa T. Nucleotide sequence of cDNA for sulfhydryl-endopeptidase (SH-EP) from cotyledons of germinating Vigna mungo seeds (1989), Nucleic Acids Res., 17, 6733-6733.
[Akasofu H.; Yamauchi D.; Minamikawa T. 1990] Akasofu H.; Yamauchi D.; Minamikawa T. Nucleotide sequence of the gene for the Vigna mungo sulfhydryl-endopeptidase (SH-EP) (1990), Nucleic Acids Res., 18, 1892-1892.
[Okamoto 1995] Okamoto, T.; Minamikawa, T. Purification of a processing enzyme (VmPE-1) that is involved in post-translational processing of a plant cysteine endopeptidase (SH-EP) (1995), Eur. J. Biochem., 231, 300-305.
[Mitsuhashi 1989] Mitsuhashi, W.; Minamikawa, T. Synthesis and posttranslational activation of sulfhydryl-endopeptidase in cotyledons of germinating Vigna mungo seeds (1989), Plant Physiol., 89, 274-279.
[Okamoto 2001] Okamoto, T.; Toyooka, K.; Minamikawa, T. Identification of a membrane-associated cysteine protease with possible dual roles in the endoplasmic reticulum and protein storage vacuole (2001), J. Biol. Chem., 276, 742-751.
[Zakharov 2004] Zakharov, A.; Carchilan, M.; Stepurina, T.; Rotari, V.; Wilson, K.; Vaintraub I. A comparative study of the role of the major proteinases of germinated common bean (Phaseolus vulgaris L.) and soybean (Glycine max (L.) Merrill) seeds in the degradation of their storage proteins (2004), J. Exp. Bot., 55, 2241-2249.
[Beyene 2006] Beyene, G.; Foyer, C.H.; Kunert, K.J. Two new cysteine proteinases with specific expression patterns in mature and senescent tobacco (Nicotiana tabacum L.) leaves (2006), J. Exp. Bot., 57, 1431-1443.
[Than 2004] Than, M.E.; Helm, M.; Simpson, D.J.; Lottspeich, F.; Huber, R.; Gietl, C. The 2.0 A crystal structure and substrate specificity of the KDEL-tailed cysteine endopeptidase functioning in programmed cell death of Ricinus communis endosperm (2004), J. Mol. Biol., 336, 1103-1116.
[Sheokand 2005] Sheokand, S.; Dahiya, P.; Vincent, J.L.; Brewin, N.J. Modified expression of cysteine protease affects seed germination, vegetative growth and nodule development in transgenic lines of Medicago truncatula (2005), Plant Sci., 169, 966-975.
[Greenwood 2005] Greenwood, J.S.; Helm, M.; Gietl, C. Ricinosomes and endosperm transfer cell structure in programmed cell death of the nucellus during Ricinus seed development (2005), Proc. Natl. Acad. Sci. USA, 102, 2238-2243.